Caption: Targeting JAK-STAT3 pathway. (A) Mechanism of action of JAK-STAT3 inhibitors. (B,C) Chemical structures of Ruxolitinib and C188-9
Paper: Emerging opportunities to treat drug-resistant breast cancer: Discovery of novel small-molecule inhibitors against different targets. Ruixian Chen, et al. Front Pharmacol. 2025;16(NA). PMC12425923, F9
Pathway figure: Targeting JAK-STAT3 pathway
